Chaperone protein hscC (hscC, b0650, UniProt P77319); also called Hsc62

Organism: Escherichia coli K-12 MG1655
General function: Posttranslational modification, protein turnover, chaperones
Specific function: Probable chaperone. Has ATPase activity. Not stimulated by dnaJ

Reactions
ADP + Phosphate + 4 Hydrogen ion + Heme + Nickel(2+) + Iron chelate + Taurine + Molybdate + Magnesium + Fe3+ + Potassium + Polyamine + vitamin B12 + Sulfate + glycerol-3-phosphate + Phosphonate + D-Maltose <=> Adenosine triphosphate + 3 Hydrogen ion + Water (R00086; PMID 21988831)

Metabolites
Adenosine triphosphate; ADP; Hydrogen ion; Phosphate; Water

Gene Ontology
Function: adenyl nucleotide binding; adenyl ribonucleotide binding; ATP binding; binding; nucleoside binding; purine nucleoside binding

References
PMID 9278503, PMID 16738553, PMID 8905232, PMID 9735342